Hexosamine biosynthesis pathway
The Nutrient-Sensing Hexosamine Biosynthetic Pathway as the Hub of Cancer Metabolic Rewiring. Ferdinando Chiaradonna, et al. Cells. 2018 Jun;7(6):53. PMC6025041, Figure 1

Schematic representation of the hexosamine biosynthesis pathway. HBP enzymes are depicted in red, metabolites in black, cellular processes in light blue. The green/red boxes indicate the metabolites whose change induces UDP-GlcNAc decrease (green) or increase (red).

Possible Homo sapiens genes, matched automatically to the figure's text: GPI, NAGK, PGM3, UAP1, OGT, OGA
